UV-sensitive syndrome
KEGG disease H02131
Category: Skin disease

UV-sensitive syndrome (UV(S)S) is an autosomal recessive disorder characterized by mild photosensitivity in sun-exposed areas of the skin, with freckling and telangiectasia, but without the high propensity to skin cancer. UV(S)S and Cockayne syndrome are deficient in transcription-coupled nucleotide excision repair (TC-NER), a subpathway of nucleotide-excision repair (NER) that rapidly removes transcription-blocking DNA damage. The cellular and biochemical responses of UV(S)S and Cockayne syndrome cells to UV light are indistinguishable. Some UV(S)S cases carry mutations in the Cockayne syndrome genes ERCC8 or ERCC6 (also known as CSA and CSB, respectively).

Genes:
- (UVSS1) ERCC6 (ERCC excision repair 6, chromatin remodeling factor)
- (UVSS2) ERCC8 (ERCC excision repair 8, CSA ubiquitin ligase complex subunit)
- (UVSS3) UVSSA (UV stimulated scaffold protein A)

Pathways:
- Nucleotide excision repair (hsa03420)
- Ubiquitin mediated proteolysis (hsa04120)

Networks:
- Nucleotide excision repair (nt06502)

Parent group:
- Disorders of nucleotide excision repair

Classification:
- Human diseases in ICD-11 classification > 14 Diseases of the skin > Skin disorders provoked by external factors > Dermatoses provoked by light or UV radiation > EJ6Y  Other specified dermatoses provoked by light or UV radiation
- Pathway-based classification of diseases > Replication and repair > nt06502  Nucleotide excision repair

Comment:
- See also H00076.

Cross-references:
- ICD-11: EJ6Y
- MeSH: C563466
- OMIM: 600630 614621 614640

References:
- Nouspikel T. DNA repair in mammalian cells : Nucleotide excision repair: variations on versatility. Cell Mol Life Sci 66:994-1009 (2009) doi:10.1007/s00018-009-8737-y
- Horibata K et al. Complete absence of Cockayne syndrome group B gene product gives rise to UV-sensitive syndrome but not Cockayne syndrome. Proc Natl Acad Sci U S A 101:15410-5 (2004) PMID:15486090 [ERCC6]
- Nardo T et al. A UV-sensitive syndrome patient with a specific CSA mutation reveals separable roles for CSA in response to UV and oxidative DNA damage. Proc Natl Acad Sci U S A 106:6209-14 (2009) PMID:19329487 [ERCC8]
- Nakazawa Y et al. Mutations in UVSSA cause UV-sensitive syndrome and impair RNA polymerase IIo processing in transcription-coupled nucleotide-excision repair. Nat Genet 44:586-92 (2012) PMID:22466610 [UVSSA]
- Zhang X et al. Mutations in UVSSA cause UV-sensitive syndrome and destabilize ERCC6 in transcription-coupled DNA repair. Nat Genet 44:593-7 (2012) PMID:22466612 [ERCC6 UVSSA]
